MNXR180013: protein kinase (ADK1)

Reaction: phenol (MNXM320) + C06235 (MNXM496887) = phenyl phosphate (MNXM5261) + RH (MNXM730255)
Not balanced or not checked.
Compounds:
- phenol (MNXM320; chebi:15882), C6H6O, charge 0, SMILES OC1=CC=CC=C1
- C06235 (MNXM496887; seedM:cpd29931)
- phenyl phosphate (MNXM5261; chebi:193089), C6H5O4P, charge -2, SMILES O=P([O-])([O-])OC1=CC=CC=C1
- RH (MNXM730255; seedM:cpd11855), *, charge 0, SMILES [*]
EC numbers: 2.7.9.-

The same reaction in each source database:
- ModelSEED rxn31707 (protein kinase (ADK1); R05625_c): Phenol + C06235 = Phenylphosphate + RH
